EC 4.2.3.49: (3R,6E)-nerolidol synthase

Class: Lyases (EC 4.-.-.-) > Carbon-oxygen lyases (EC 4.2.-.-) > Acting on phosphates (EC 4.2.3.-)
Reaction catalysed:
- (2E,6E)-farnesyl diphosphate + H2O = (3R,6E)-nerolidol + diphosphate
Rhea reactions: (2E,6E)-farnesyl diphosphate + H2O = (3R,6E)-nerolidol + diphosphate (RHEA:27534)
Comments:
- The enzyme catalyzes a step in the formation of (3E)-4,8-dimethyl-1,3,7-nonatriene, a key signal molecule in induced plant defense mediated by the attraction of enemies of herbivores.
- Nerolidol is a naturally occurring sesquiterpene found in the essential oils of many types of plants.
Cofactors recorded on its proteins: Mg(2+) (2), Mn(2+) (1)
Pathways recorded on its proteins:
- Secondary metabolite biosynthesis; terpenoid biosynthesis (1)
- Plant hormone biosynthesis; gibberellin biosynthesis (1)

Swiss-Prot proteins (2 in 2 organisms):
- Psilocybe cubensis (Psychedelic mushroom) (Stropharia cubensis): cubB (A0A8H7XMX0)
- Zea mays (Maize): TPS1 (Q84ZW8)
